Possible Homo sapiens genes, matched automatically to the figure's text: NEAT1, STAT3, TWIST1, ZEB1

Caption: STAT3, EMT-TFs, miRNAs and lncRNAs form complex network to regulate EMT. STAT3 enhances EMT by transcriptionally increasing the expression of Twist1, Snail, ZEB1 and Slug. STAT3 also increases their expression by suppressing miR-34a and miR-200. lncRNAs such as NEAT1 and H19 facilitate EMT by upregulating STAT3 through miR-495-3p, miR-483 and mir-29b-3p. In addition, STAT3 promotes lncTCF, which stimulates the Wnt signaling pathway to trigger EMT. STAT3, signal transducer and activator of transcription 3; EMT, epithelial-mesenchymal transition; ZEB1, zinc finger E-box binding homeobox 1; NEAT1, nuclear paraspeckle assembly transcript 1; H19, H19 imprinted maternally expressed transcript; lncRNA, long non-coding RNA; miRNA, microRNA
Paper: Role of STAT3 in cancer cell epithelial-mesenchymal transition (Review). Guoan Zhang, et al. Int J Oncol. 2024 May;64(5). PMC11000535, F3
Pathway figure: STAT3, EMT-TFs, miRNAs and lncRNAs form complex network to regulate EMT
